# mt-rRNA modifications

Organism: Mus musculus
Source: MitoCarta3.0 (Rath et al. 2021, PMID:33174596)

Members (17):
- Mettl15 (methyltransferase like 15): (matrix)
- Mettl17 (methyltransferase like 17): (matrix)
- Mettl5 (methyltransferase 5, N6-adenosine): (matrix)
- Mrm1 (mitochondrial rRNA methyltransferase 1): (matrix)
- Mrm2 (mitochondrial rRNA methyltransferase 2): (matrix)
- Mrm3 (mitochondrial rRNA methyltransferase 3): (matrix)
- Mtpap (mitochondrial poly(A) polymerase): (matrix)
- Myg1 (melanocyte proliferating gene 1): (matrix)
- Ngrn (neugrin, neurite outgrowth associated): (matrix)
- Nsun4 (NOL1/NOP2/Sun domain family, member 4): (matrix)
- Rcc1l (reculator of chromosome condensation 1 like): (matrix)
- Rpusd3 (RNA pseudouridylate synthase domain containing 3): (matrix)
- Rpusd4 (RNA pseudouridylate synthase domain containing 4): (matrix)
- Tfb1m (transcription factor B1, mitochondrial): (matrix)
- Trit1 (tRNA isopentenyltransferase 1): (matrix)
- Trmt2b (TRM2 tRNA methyltransferase 2B): (matrix)
- Trub2 (TruB pseudouridine (psi) synthase family member 2): (matrix)

Parent terms: is a mtRNA metabolism
